# xyloglucan degradation locus of Bacteroides uniformis (PUL0065)

Experimentally studied polysaccharide utilization locus (dbCAN-PUL).
Substrate: xyloglucan
Direction: degradation
Organism: Bacteroides uniformis
Genome: DS362223.1, 43453-71885
Loci: BACUNI_00315-BACUNI_00326
Evidence: bicinchoninic acid (BCA) reducing-sugar assay, enzyme product analysis, affinity gel electrophoresis, isothermal titration calorimetry
PMID: 31420336
CAZyme families: GH2,GH3,GH31_4,GH43_12|CBM91,GH5_4,GH95
Paper: Adaptation of Syntenic Xyloglucan Utilization Loci of Human Gut Bacteroidetes to Polysaccharide Side Chain Diversity. 31420336, Appl Environ Microbiol. 2019 Oct 1;85(20):e01491-19. doi: 10.1128/AEM.01491-19. Print 2019 Oct 15.

Genome sequencing has revealed substantial variation in the predicted abilities of individual species within animal gut microbiota to metabolize the complex carbohydrates comprising dietary fiber. At the same time, a currently limited body of functional studies precludes a richer understanding of how dietary glycan structures affect the gut microbiota composition and community dynamics. Here, using biochemical and biophysical techniques, we identified and characterized differences among recombinant proteins from syntenic xyloglucan utilization loci (XyGUL) of three Bacteroides and one Dysgonomonas species from the human gut, which drive substrate specificity and access to distinct polysaccharide side chains. Enzymology of four syntenic glycoside hydrolase family 5 subfamily 4 (GH5_4) endo-xyloglucanases revealed surprising differences in xyloglucan (XyG) backbone cleavage specificity, including the ability of some homologs to hydrolyze congested branched positions. Further, differences in the complement of GH43 alpha-l-arabinofuranosidases and GH95 alpha-l-fucosidases among syntenic XyGUL confer distinct abilities to fully saccharify plant species-specific arabinogalactoxyloglucan and/or fucogalactoxyloglucan. Finally, characterization of highly sequence-divergent cell surface glycan-binding proteins (SGBPs) across syntenic XyGUL revealed a novel group of XyG oligosaccharide-specific SGBPs encoded within select BacteroidesIMPORTANCE The catabolism of complex carbohydrates that otherwise escape the endogenous digestive enzymes of humans and other animals drives the composition and function of the gut microbiota. Thus, detailed molecular characterization of dietary glycan utilization systems is essential both to understand the ecology of these complex communities and to manipulate their compositions, e.g., to benefit human health. Our research reveals new insight into how ubiquitous members of the human gut microbiota have evolved a set of microheterogeneous gene clusters to efficiently respond to the structural variations of plant xyloglucans. The data here will enable refined functional prediction of xyloglucan utilization among diverse environmental taxa in animal guts and beyond.

Genes in order:

BACUNI_00315, 1-3195 (+): transporter, TC 1.B.14.6.1
BACUNI_00316, 3209-4888 (+): transporter, TC 8.A.46.1.2
BACUNI_00317, 4930-6900 (+): hypothetical protein
BACUNI_00318, 6909-9530 (+): hypothetical protein
BACUNI_00319, 9925-11496 (-): CAZyme, GH43_12 + CBM91
BACUNI_00320, 11543-11722 (+): hypothetical protein
BACUNI_00321, 11747-13528 (+): CAZyme, GH5_4
BACUNI_00322, 13749-17831 (+): transcription factor, HTH_AraC,HTH_AraC,DBD-SUPERFAMILY + 0036286,DBD-SUPERFAMILY + 0035607
BACUNI_00323, 17970-20852 (+): CAZyme, GH31_4
BACUNI_00324, 20994-23513 (+): CAZyme, GH2
BACUNI_00325, 23561-25774 (+): CAZyme, GH3
BACUNI_00327, 25849-25980 (-): hypothetical protein
BACUNI_00326, 25971-28433 (+): CAZyme, GH95